Organism: Homo sapiens

Ligands in cell-cell communication lists:
CSF1R (Macrophage colony-stimulating factor 1 receptor): listed by HPMR (via LIANA); most lists have ligand and receptor the other way round

Receptor: CSF1
Protein name: Macrophage colony-stimulating factor 1